sulfolithocholylglycine
Mus musculus, Comparative Toxicogenomics Database, MeSH C018154

Effects on cell and tissue processes:
- [bisphenol F affects amino acid metabolic process] which results in decreased abundance of sulfolithocholylglycine, in Liver (PMID 38685157)
- [[Polyethylenes results in increased abundance of Microplastics] which affects bile acid metabolic process] which results in decreased abundance of sulfolithocholylglycine, in Liver (PMID 40042913)
- [bisphenol F affects steroid metabolic process] which results in decreased abundance of sulfolithocholylglycine, in Liver (PMID 38685157)
